Subunit: PYCARD
Organism: Homo sapiens

Complexes listed under this subunit:
MEFV, PYCARD [KEGG-MEDICUS]
NLRP1, PYCARD [KEGG-MEDICUS]
NLRP3, PYCARD [KEGG-MEDICUS]
NLRC4, PYCARD [KEGG-MEDICUS]
NLRP12, PYCARD [KEGG-MEDICUS]
PYCARD x15 [PDB; PDB:7e5b, PDB:6k99, PDB:6n1h, PDB:3j63, PDB:6ki0]